Drug: Clobutinol Hydrochloride (JAN)
KEGG drug D01608
Also called: Silomat (TN)

[Properties]
- Formula: C14H22ClNO. HCl
- Exact mass: 291.1157
- Mol weight: 292.24

[Efficacy]
- Antitussive

[Classification]
- Anatomical Therapeutic Chemical (ATC) classification > R RESPIRATORY SYSTEM > R05 COUGH AND COLD PREPARATIONS > R05D COUGH SUPPRESSANTS, EXCL. COMBINATIONS WITH EXPECTORANTS > R05DB Other cough suppressants > R05DB03 Clobutinol

[Comment]
- ATC code: R05DB03
- Chemical structure group: DG01082

[Cross-references]
- CAS: 1215-83-4
- PubChem: 7848671
- ChEBI: 31416
- LigandBox: D01608
- J-GLOBAL: J349.690B
